MNXR203611: reaction in the MetaNetX namespace

Reaction: AH2 (MNXM1105763) + preandiloid C (MNXM1368240) = preandiloid B (MNXM1368238) + A (MNXM35)
Not balanced or not checked.
Compounds:
- AH2 (MNXM1105763; chebi:17499), H4*, charge 0, SMILES [H][*]([H])([H])[H]
- preandiloid C (MNXM1368240; chebi:232434), C25H30O5, charge 0, SMILES CC1=C2O[C@@]3(C)CC[C@H]4C(C)(C)C(=O)C=C[C@]4(C)[C@@H]3C[C@]2(C)C2=C(C(=O)OC2)C1=O
- preandiloid B (MNXM1368238; chebi:232433), C25H32O5, charge 0, SMILES CC1=C2O[C@@]3(C)CC[C@H]4C(C)(C)C(=O)CC[C@]4(C)[C@@H]3C[C@]2(C)C2=C(C(=O)OC2)C1=O
- A (MNXM35; chebi:13193), H4*, charge 0, SMILES [H][*]([H])([H])[H]

The same reaction in each source database:
- Rhea 82631: preandiloid B + A = preandiloid C + AH2
